Organism: Homo sapiens
Source: miRTarBase
Content: experimentally tested microRNA to target interactions; genes are those of the organism named

Weak evidence from HITS-CLIP, PMID 19536157 (1):
APP

Weak evidence from HITS-CLIP, PMID 23824327 (1):
IQSEC3

Weak evidence from PAR-CLIP, PMID 21572407 (8):
- ZNF829 (zinc finger protein 829)
- EIF5A (eukaryotic translation initiation factor 5A)
- ENTPD5 (ectonucleoside triphosphate diphosphohydrolase 5)
- NETO2 (neuropilin and tolloid like 2)
- EIF5AL1 (eukaryotic translation initiation factor 5A like 1)
- RCC2 (regulator of chromosome condensation 2)
- SAR1A (secretion associated Ras related GTPase 1A)
- SLC16A14 (solute carrier family 16 member 14)

Weak evidence from PAR-CLIP, PMID 22012620 (2):
MAP10, ORC4

Weak evidence from PAR-CLIP, PMID 23446348 (1):
EDEM3

Weak evidence from PAR-CLIP, PMID 23592263 (4):
ARL5C, KDELR1, PISD, ZNF460

Weak evidence from PAR-CLIP, PMID 24398324 (1):
- POFUT4 (protein O-fucosyltransferase 4)

Weak evidence from PAR-CLIP, PMID 26701625 (2):
- CAPZB (capping actin protein of muscle Z-line subunit beta)
- WAC (WW domain containing adaptor with coiled-coil)

Weak evidence from PAR-CLIP, PMID 27292025 (1):
COTL1

microRNA: hsa-miR-548ad-3p
